Caption: Schematic diagram illustrating the canonical insulin signaling pathway. The insulin receptor (IR) phosphorylates itself as well as IRS. PI3 kinase (PI3K) phosphorylates 3-phosphoinositides, which produce binding sites for PIP3 dependent kinase (PDK) and Akt via their PH domains. Akt is phosphorylated by PDK and mTOR-Rictor, which lead to active Akt kinase activity and its pleiotropic effects. P denotes key phosphorylation events.
Paper: Sphingolipids, Insulin Resistance, and Metabolic Disease: New Insights from in Vivo Manipulation of Sphingolipid Metabolism. William L. Holland, et al. Endocr Rev. 2008 Jun;29(4):381-402. PMC2528849, F2
Pathway figure: Schematic diagram illustrating the canonical insulin signaling pathway
